Glycocholic Acid (part 8 of 11)
Homo sapiens, Comparative Toxicogenomics Database, MeSH D006000

- [Tartrazine co-treated with Glycochenodeoxycholic Acid co-treated with Deoxycholic Acid co-treated with Chenodeoxycholic Acid co-treated with Glycodeoxycholic Acid co-treated with Glycocholic Acid] results in increased expression of MMP10 mRNA (PMID 34589561)
- [Triclosan co-treated with Glycochenodeoxycholic Acid co-treated with Deoxycholic Acid co-treated with Chenodeoxycholic Acid co-treated with Glycodeoxycholic Acid co-treated with Glycocholic Acid] results in increased expression of MMP10 mRNA (PMID 34589561)
- [Glycochenodeoxycholic Acid co-treated with Deoxycholic Acid co-treated with Chenodeoxycholic Acid co-treated with Glycodeoxycholic Acid co-treated with Glycocholic Acid co-treated with Acetaminophen] results in decreased expression of MMUT mRNA (PMID 33819548)
- [Glycochenodeoxycholic Acid co-treated with Deoxycholic Acid co-treated with Chenodeoxycholic Acid co-treated with Glycodeoxycholic Acid co-treated with Glycocholic Acid co-treated with Atazanavir Sulfate] results in decreased expression of MMUT mRNA (PMID 33819548)
- [Glycochenodeoxycholic Acid co-treated with Deoxycholic Acid co-treated with Chenodeoxycholic Acid co-treated with Glycodeoxycholic Acid co-treated with Glycocholic Acid co-treated with Cyclosporine] results in decreased expression of MMUT mRNA (PMID 33819548)
- [Glycochenodeoxycholic Acid co-treated with Deoxycholic Acid co-treated with Chenodeoxycholic Acid co-treated with Glycodeoxycholic Acid co-treated with Glycocholic Acid co-treated with nefazodone] results in decreased expression of MMUT mRNA (PMID 33819548)
- [Glycochenodeoxycholic Acid co-treated with Deoxycholic Acid co-treated with Chenodeoxycholic Acid co-treated with Glycodeoxycholic Acid co-treated with Glycocholic Acid co-treated with Tartrazine] results in decreased expression of MMUT mRNA (PMID 33819548)
- [Glycochenodeoxycholic Acid co-treated with Deoxycholic Acid co-treated with Chenodeoxycholic Acid co-treated with Glycodeoxycholic Acid co-treated with Glycocholic Acid] results in decreased expression of MMUT mRNA (PMID 33819548)
- [Glycochenodeoxycholic Acid co-treated with Deoxycholic Acid co-treated with Chenodeoxycholic Acid co-treated with Glycodeoxycholic Acid co-treated with Glycocholic Acid] results in decreased expression of MRC1 mRNA (PMID 34589561)
- [Triclosan co-treated with Glycochenodeoxycholic Acid co-treated with Deoxycholic Acid co-treated with Chenodeoxycholic Acid co-treated with Glycodeoxycholic Acid co-treated with Glycocholic Acid] results in decreased expression of MRC1 mRNA (PMID 34589561)
- [Glycochenodeoxycholic Acid co-treated with Deoxycholic Acid co-treated with Chenodeoxycholic Acid co-treated with Glycodeoxycholic Acid co-treated with Glycocholic Acid co-treated with 6-hydroxy-5-((p- sulfophenyl)azo)-2-naphthalenesulfonic acid disodium salt] results in decreased expression of MTTP mRNA (PMID 33819548)
- [Glycochenodeoxycholic Acid co-treated with Deoxycholic Acid co-treated with Chenodeoxycholic Acid co-treated with Glycodeoxycholic Acid co-treated with Glycocholic Acid co-treated with Acetaminophen] results in decreased expression of MTTP mRNA (PMID 33819548)
- [Glycochenodeoxycholic Acid co-treated with Deoxycholic Acid co-treated with Chenodeoxycholic Acid co-treated with Glycodeoxycholic Acid co-treated with Glycocholic Acid co-treated with Atazanavir Sulfate] results in decreased expression of MTTP mRNA (PMID 33819548)
- [Glycochenodeoxycholic Acid co-treated with Deoxycholic Acid co-treated with Chenodeoxycholic Acid co-treated with Glycodeoxycholic Acid co-treated with Glycocholic Acid co-treated with Cyclosporine] results in decreased expression of MTTP mRNA (PMID 33819548)
- [Glycochenodeoxycholic Acid co-treated with Deoxycholic Acid co-treated with Chenodeoxycholic Acid co-treated with Glycodeoxycholic Acid co-treated with Glycocholic Acid co-treated with nefazodone] results in decreased expression of MTTP mRNA (PMID 33819548)
- [Glycochenodeoxycholic Acid co-treated with Deoxycholic Acid co-treated with Chenodeoxycholic Acid co-treated with Glycodeoxycholic Acid co-treated with Glycocholic Acid co-treated with Tartrazine] results in decreased expression of MTTP mRNA (PMID 33819548)
- [Glycochenodeoxycholic Acid co-treated with Deoxycholic Acid co-treated with Chenodeoxycholic Acid co-treated with Glycodeoxycholic Acid co-treated with Glycocholic Acid] results in decreased expression of MTTP mRNA (PMID 33819548)
- [Tartrazine co-treated with Glycochenodeoxycholic Acid co-treated with Deoxycholic Acid co-treated with Chenodeoxycholic Acid co-treated with Glycodeoxycholic Acid co-treated with Glycocholic Acid] results in decreased expression of MTTP mRNA (PMID 34589561)
- [Triclosan co-treated with Glycochenodeoxycholic Acid co-treated with Deoxycholic Acid co-treated with Chenodeoxycholic Acid co-treated with Glycodeoxycholic Acid co-treated with Glycocholic Acid] results in increased expression of MX1 mRNA (PMID 34589561)
- [Triclosan co-treated with Glycochenodeoxycholic Acid co-treated with Deoxycholic Acid co-treated with Chenodeoxycholic Acid co-treated with Glycodeoxycholic Acid co-treated with Glycocholic Acid] results in increased expression of MX2 mRNA (PMID 34589561)
- [6-hydroxy-5-((p- sulfophenyl)azo)-2-naphthalenesulfonic acid disodium salt co-treated with Glycochenodeoxycholic Acid co-treated with Deoxycholic Acid co-treated with Chenodeoxycholic Acid co-treated with Glycodeoxycholic Acid co-treated with Glycocholic Acid] results in increased expression of MYOT mRNA (PMID 34589561)
- [Glycochenodeoxycholic Acid co-treated with Deoxycholic Acid co-treated with Chenodeoxycholic Acid co-treated with Glycodeoxycholic Acid co-treated with Glycocholic Acid] results in increased expression of NCF2 mRNA (PMID 34589561)
- [Acetaminophen co-treated with Glycochenodeoxycholic Acid co-treated with Deoxycholic Acid co-treated with Chenodeoxycholic Acid co-treated with Glycodeoxycholic Acid co-treated with Glycocholic Acid] results in increased expression of NEBL mRNA (PMID 34589561)
- [6-hydroxy-5-((p- sulfophenyl)azo)-2-naphthalenesulfonic acid disodium salt co-treated with Glycochenodeoxycholic Acid co-treated with Deoxycholic Acid co-treated with Chenodeoxycholic Acid co-treated with Glycodeoxycholic Acid co-treated with Glycocholic Acid] results in increased expression of NEFL mRNA (PMID 34589561)
- [Glycochenodeoxycholic Acid co-treated with Deoxycholic Acid co-treated with Chenodeoxycholic Acid co-treated with Glycodeoxycholic Acid co-treated with Glycocholic Acid] results in increased expression of NEFL mRNA (PMID 34589561)
- [Glycochenodeoxycholic Acid co-treated with Deoxycholic Acid co-treated with Chenodeoxycholic Acid co-treated with Glycodeoxycholic Acid co-treated with Glycocholic Acid co-treated with Atazanavir Sulfate] results in increased expression of NFXL1 mRNA (PMID 33819548)
- [Glycochenodeoxycholic Acid co-treated with Deoxycholic Acid co-treated with Chenodeoxycholic Acid co-treated with Glycodeoxycholic Acid co-treated with Glycocholic Acid co-treated with Cyclosporine] results in increased expression of NFXL1 mRNA (PMID 33819548)
- [Glycochenodeoxycholic Acid co-treated with Deoxycholic Acid co-treated with Chenodeoxycholic Acid co-treated with Glycodeoxycholic Acid co-treated with Glycocholic Acid co-treated with nefazodone] results in increased expression of NFXL1 mRNA (PMID 33819548)
- [Cyclosporine co-treated with Glycochenodeoxycholic Acid co-treated with Deoxycholic Acid co-treated with Chenodeoxycholic Acid co-treated with Glycodeoxycholic Acid co-treated with Glycocholic Acid] results in decreased expression of NQO1 mRNA (PMID 32152650)
- [Cyclosporine co-treated with Glycochenodeoxycholic Acid co-treated with Deoxycholic Acid co-treated with Chenodeoxycholic Acid co-treated with Glycodeoxycholic Acid co-treated with Glycocholic Acid] results in increased expression of NQO2 mRNA (PMID 32152650)
- [Glycochenodeoxycholic Acid co-treated with Deoxycholic Acid co-treated with Chenodeoxycholic Acid co-treated with Glycodeoxycholic Acid co-treated with Glycocholic Acid co-treated with Acetaminophen] results in decreased expression of NR0B2 mRNA (PMID 33819548)
- [Glycochenodeoxycholic Acid co-treated with Deoxycholic Acid co-treated with Chenodeoxycholic Acid co-treated with Glycodeoxycholic Acid co-treated with Glycocholic Acid co-treated with Tartrazine] results in decreased expression of NR0B2 mRNA (PMID 33819548)
- [Glycochenodeoxycholic Acid co-treated with Deoxycholic Acid co-treated with Chenodeoxycholic Acid co-treated with Glycodeoxycholic Acid co-treated with Glycocholic Acid co-treated with Triclosan] results in increased expression of NR0B2 mRNA (PMID 33819548)
- [Glycochenodeoxycholic Acid co-treated with Deoxycholic Acid co-treated with Chenodeoxycholic Acid co-treated with Glycodeoxycholic Acid co-treated with Glycocholic Acid] results in increased expression of NR0B2 mRNA (PMID 33819548)
- [Glycochenodeoxycholic Acid co-treated with Deoxycholic Acid co-treated with Chenodeoxycholic Acid co-treated with Glycodeoxycholic Acid co-treated with Glycocholic Acid co-treated with Cyclosporine] results in increased expression of NR1H2 mRNA (PMID 33819548)
- [Glycochenodeoxycholic Acid co-treated with Deoxycholic Acid co-treated with Chenodeoxycholic Acid co-treated with Glycodeoxycholic Acid co-treated with Glycocholic Acid co-treated with nefazodone] results in increased expression of NR1H2 mRNA (PMID 33819548)
- [Glycochenodeoxycholic Acid co-treated with Deoxycholic Acid co-treated with Chenodeoxycholic Acid co-treated with Glycodeoxycholic Acid co-treated with Glycocholic Acid co-treated with Acetaminophen] results in decreased expression of NR1H3 mRNA (PMID 33819548)
- [Glycochenodeoxycholic Acid co-treated with Deoxycholic Acid co-treated with Chenodeoxycholic Acid co-treated with Glycodeoxycholic Acid co-treated with Glycocholic Acid co-treated with Atazanavir Sulfate] results in decreased expression of NR1H3 mRNA (PMID 33819548)
- [Glycochenodeoxycholic Acid co-treated with Deoxycholic Acid co-treated with Chenodeoxycholic Acid co-treated with Glycodeoxycholic Acid co-treated with Glycocholic Acid co-treated with Cyclosporine] results in decreased expression of NR1H3 mRNA (PMID 33819548)
- [Glycochenodeoxycholic Acid co-treated with Deoxycholic Acid co-treated with Chenodeoxycholic Acid co-treated with Glycodeoxycholic Acid co-treated with Glycocholic Acid co-treated with nefazodone] results in decreased expression of NR1H3 mRNA (PMID 33819548)
- [Atazanavir Sulfate co-treated with Glycochenodeoxycholic Acid co-treated with Deoxycholic Acid co-treated with Chenodeoxycholic Acid co-treated with Glycodeoxycholic Acid co-treated with Glycocholic Acid] results in decreased expression of NR1H4 mRNA (PMID 32152650)
- [Cyclosporine co-treated with Glycochenodeoxycholic Acid co-treated with Deoxycholic Acid co-treated with Chenodeoxycholic Acid co-treated with Glycodeoxycholic Acid co-treated with Glycocholic Acid] results in decreased expression of NR1H4 mRNA (PMID 32152650)
- [Glycochenodeoxycholic Acid co-treated with Deoxycholic Acid co-treated with Chenodeoxycholic Acid co-treated with Glycodeoxycholic Acid co-treated with Glycocholic Acid co-treated with Acetaminophen] results in decreased expression of NR1H4 mRNA (PMID 33819548)
- [Glycochenodeoxycholic Acid co-treated with Deoxycholic Acid co-treated with Chenodeoxycholic Acid co-treated with Glycodeoxycholic Acid co-treated with Glycocholic Acid co-treated with Tartrazine] results in decreased expression of NR1H4 mRNA (PMID 33819548)
- [Glycochenodeoxycholic Acid co-treated with Deoxycholic Acid co-treated with Chenodeoxycholic Acid co-treated with Glycodeoxycholic Acid co-treated with Glycocholic Acid co-treated with Triclosan] results in decreased expression of NR1H4 mRNA (PMID 33819548)
- [nefazodone co-treated with Glycochenodeoxycholic Acid co-treated with Deoxycholic Acid co-treated with Chenodeoxycholic Acid co-treated with Glycodeoxycholic Acid co-treated with Glycocholic Acid] results in decreased expression of NR1H4 mRNA (PMID 32152650)
- [Atazanavir Sulfate co-treated with Glycochenodeoxycholic Acid co-treated with Deoxycholic Acid co-treated with Chenodeoxycholic Acid co-treated with Glycodeoxycholic Acid co-treated with Glycocholic Acid] results in decreased expression of NR1I2 mRNA (PMID 32152650)
- [Cyclosporine co-treated with Glycochenodeoxycholic Acid co-treated with Deoxycholic Acid co-treated with Chenodeoxycholic Acid co-treated with Glycodeoxycholic Acid co-treated with Glycocholic Acid] results in decreased expression of NR1I2 mRNA (PMID 32152650)
- [Glycochenodeoxycholic Acid co-treated with Deoxycholic Acid co-treated with Chenodeoxycholic Acid co-treated with Glycodeoxycholic Acid co-treated with Glycocholic Acid co-treated with Acetaminophen] results in decreased expression of NR1I2 mRNA (PMID 33819548)
- [Glycochenodeoxycholic Acid co-treated with Deoxycholic Acid co-treated with Chenodeoxycholic Acid co-treated with Glycodeoxycholic Acid co-treated with Glycocholic Acid co-treated with Tartrazine] results in decreased expression of NR1I2 mRNA (PMID 33819548)
- [Atazanavir Sulfate co-treated with Glycochenodeoxycholic Acid co-treated with Deoxycholic Acid co-treated with Chenodeoxycholic Acid co-treated with Glycodeoxycholic Acid co-treated with Glycocholic Acid] results in decreased expression of NR1I3 mRNA (PMID 32152650)
- [Cyclosporine co-treated with Glycochenodeoxycholic Acid co-treated with Deoxycholic Acid co-treated with Chenodeoxycholic Acid co-treated with Glycodeoxycholic Acid co-treated with Glycocholic Acid] results in decreased expression of NR1I3 mRNA (PMID 32152650)
- [Glycochenodeoxycholic Acid co-treated with Deoxycholic Acid co-treated with Chenodeoxycholic Acid co-treated with Glycodeoxycholic Acid co-treated with Glycocholic Acid co-treated with Acetaminophen] results in decreased expression of NR1I3 mRNA (PMID 33819548)
- [Glycochenodeoxycholic Acid co-treated with Deoxycholic Acid co-treated with Chenodeoxycholic Acid co-treated with Glycodeoxycholic Acid co-treated with Glycocholic Acid co-treated with Tartrazine] results in decreased expression of NR1I3 mRNA (PMID 33819548)
- [Glycochenodeoxycholic Acid co-treated with Deoxycholic Acid co-treated with Chenodeoxycholic Acid co-treated with Glycodeoxycholic Acid co-treated with Glycocholic Acid co-treated with Triclosan] results in decreased expression of NR1I3 mRNA (PMID 33819548)
- [nefazodone co-treated with Glycochenodeoxycholic Acid co-treated with Deoxycholic Acid co-treated with Chenodeoxycholic Acid co-treated with Glycodeoxycholic Acid co-treated with Glycocholic Acid] results in decreased expression of NR1I3 mRNA (PMID 32152650)
- [Triclosan co-treated with Glycochenodeoxycholic Acid co-treated with Deoxycholic Acid co-treated with Chenodeoxycholic Acid co-treated with Glycodeoxycholic Acid co-treated with Glycocholic Acid] results in increased expression of OAS1 mRNA (PMID 34589561)
- [Triclosan co-treated with Glycochenodeoxycholic Acid co-treated with Deoxycholic Acid co-treated with Chenodeoxycholic Acid co-treated with Glycodeoxycholic Acid co-treated with Glycocholic Acid] results in increased expression of OAS2 mRNA (PMID 34589561)
- [Triclosan co-treated with Glycochenodeoxycholic Acid co-treated with Deoxycholic Acid co-treated with Chenodeoxycholic Acid co-treated with Glycodeoxycholic Acid co-treated with Glycocholic Acid] results in increased expression of OASL mRNA (PMID 34589561)
- [6-hydroxy-5-((p- sulfophenyl)azo)-2-naphthalenesulfonic acid disodium salt co-treated with Glycochenodeoxycholic Acid co-treated with Deoxycholic Acid co-treated with Chenodeoxycholic Acid co-treated with Glycodeoxycholic Acid co-treated with Glycocholic Acid] results in increased expression of OLMALINC mRNA (PMID 34589561)
- [Glycochenodeoxycholic Acid co-treated with Deoxycholic Acid co-treated with Chenodeoxycholic Acid co-treated with Glycodeoxycholic Acid co-treated with Glycocholic Acid] results in decreased expression of OTC mRNA (PMID 34589561)
- [Tartrazine co-treated with Glycochenodeoxycholic Acid co-treated with Deoxycholic Acid co-treated with Chenodeoxycholic Acid co-treated with Glycodeoxycholic Acid co-treated with Glycocholic Acid] results in decreased expression of OTC mRNA (PMID 34589561)
- [Triclosan co-treated with Glycochenodeoxycholic Acid co-treated with Deoxycholic Acid co-treated with Chenodeoxycholic Acid co-treated with Glycodeoxycholic Acid co-treated with Glycocholic Acid] results in decreased expression of OTC mRNA (PMID 34589561)
- [Glycochenodeoxycholic Acid co-treated with Deoxycholic Acid co-treated with Chenodeoxycholic Acid co-treated with Glycodeoxycholic Acid co-treated with Glycocholic Acid] results in increased expression of PAGE4 mRNA (PMID 34589561)
- [Glycochenodeoxycholic Acid co-treated with Deoxycholic Acid co-treated with Chenodeoxycholic Acid co-treated with Glycodeoxycholic Acid co-treated with Glycocholic Acid co-treated with 6-hydroxy-5-((p- sulfophenyl)azo)-2-naphthalenesulfonic acid disodium salt] results in increased expression of PAH mRNA (PMID 33819548)
- [Glycochenodeoxycholic Acid co-treated with Deoxycholic Acid co-treated with Chenodeoxycholic Acid co-treated with Glycodeoxycholic Acid co-treated with Glycocholic Acid co-treated with Acetaminophen] results in decreased expression of PAH mRNA (PMID 33819548)
- [Glycochenodeoxycholic Acid co-treated with Deoxycholic Acid co-treated with Chenodeoxycholic Acid co-treated with Glycodeoxycholic Acid co-treated with Glycocholic Acid co-treated with Atazanavir Sulfate] results in decreased expression of PAH mRNA (PMID 33819548)
- [Glycochenodeoxycholic Acid co-treated with Deoxycholic Acid co-treated with Chenodeoxycholic Acid co-treated with Glycodeoxycholic Acid co-treated with Glycocholic Acid co-treated with Cyclosporine] results in decreased expression of PAH mRNA (PMID 33819548)
- [Glycochenodeoxycholic Acid co-treated with Deoxycholic Acid co-treated with Chenodeoxycholic Acid co-treated with Glycodeoxycholic Acid co-treated with Glycocholic Acid co-treated with nefazodone] results in decreased expression of PAH mRNA (PMID 33819548)
- [Glycochenodeoxycholic Acid co-treated with Deoxycholic Acid co-treated with Chenodeoxycholic Acid co-treated with Glycodeoxycholic Acid co-treated with Glycocholic Acid co-treated with Tartrazine] results in decreased expression of PAH mRNA (PMID 33819548)
- [Glycochenodeoxycholic Acid co-treated with Deoxycholic Acid co-treated with Chenodeoxycholic Acid co-treated with Glycodeoxycholic Acid co-treated with Glycocholic Acid] results in decreased expression of PAH mRNA (PMID 33819548)
- [Glycochenodeoxycholic Acid co-treated with Deoxycholic Acid co-treated with Chenodeoxycholic Acid co-treated with Glycodeoxycholic Acid co-treated with Glycocholic Acid] results in increased expression of PALMD mRNA (PMID 34589561)
- [Glycochenodeoxycholic Acid co-treated with Deoxycholic Acid co-treated with Chenodeoxycholic Acid co-treated with Glycodeoxycholic Acid co-treated with Glycocholic Acid] results in decreased expression of PCK1 mRNA (PMID 34589561)
- [Triclosan co-treated with Glycochenodeoxycholic Acid co-treated with Deoxycholic Acid co-treated with Chenodeoxycholic Acid co-treated with Glycodeoxycholic Acid co-treated with Glycocholic Acid] results in decreased expression of PCK1 mRNA (PMID 34589561)
- [Glycochenodeoxycholic Acid co-treated with Deoxycholic Acid co-treated with Chenodeoxycholic Acid co-treated with Glycodeoxycholic Acid co-treated with Glycocholic Acid] results in increased expression of PDE7B mRNA (PMID 34589561)
- [6-hydroxy-5-((p- sulfophenyl)azo)-2-naphthalenesulfonic acid disodium salt co-treated with Glycochenodeoxycholic Acid co-treated with Deoxycholic Acid co-treated with Chenodeoxycholic Acid co-treated with Glycodeoxycholic Acid co-treated with Glycocholic Acid] results in increased expression of PEG10 mRNA (PMID 34589561)
- [Glycochenodeoxycholic Acid co-treated with Deoxycholic Acid co-treated with Chenodeoxycholic Acid co-treated with Glycodeoxycholic Acid co-treated with Glycocholic Acid] results in increased expression of PEG10 mRNA (PMID 34589561)
- [Glycochenodeoxycholic Acid co-treated with Deoxycholic Acid co-treated with Chenodeoxycholic Acid co-treated with Glycodeoxycholic Acid co-treated with Glycocholic Acid] results in decreased expression of PGLYRP2 mRNA (PMID 34589561)
- [Triclosan co-treated with Glycochenodeoxycholic Acid co-treated with Deoxycholic Acid co-treated with Chenodeoxycholic Acid co-treated with Glycodeoxycholic Acid co-treated with Glycocholic Acid] results in decreased expression of PGLYRP2 mRNA (PMID 34589561)
- [Tartrazine co-treated with Glycochenodeoxycholic Acid co-treated with Deoxycholic Acid co-treated with Chenodeoxycholic Acid co-treated with Glycodeoxycholic Acid co-treated with Glycocholic Acid] results in increased expression of PI3 mRNA (PMID 34589561)
- [Glycochenodeoxycholic Acid co-treated with Deoxycholic Acid co-treated with Chenodeoxycholic Acid co-treated with Glycodeoxycholic Acid co-treated with Glycocholic Acid co-treated with 6-hydroxy-5-((p- sulfophenyl)azo)-2-naphthalenesulfonic acid disodium salt] results in increased expression of PIK3C2A mRNA (PMID 33819548)
- [Glycochenodeoxycholic Acid co-treated with Deoxycholic Acid co-treated with Chenodeoxycholic Acid co-treated with Glycodeoxycholic Acid co-treated with Glycocholic Acid co-treated with Acetaminophen] results in increased expression of PIK3C2A mRNA (PMID 33819548)
- [Glycochenodeoxycholic Acid co-treated with Deoxycholic Acid co-treated with Chenodeoxycholic Acid co-treated with Glycodeoxycholic Acid co-treated with Glycocholic Acid co-treated with Tartrazine] results in increased expression of PIK3C2A mRNA (PMID 33819548)
- [Glycochenodeoxycholic Acid co-treated with Deoxycholic Acid co-treated with Chenodeoxycholic Acid co-treated with Glycodeoxycholic Acid co-treated with Glycocholic Acid co-treated with Triclosan] results in decreased expression of PIK3C2A mRNA (PMID 33819548)
- [Glycochenodeoxycholic Acid co-treated with Deoxycholic Acid co-treated with Chenodeoxycholic Acid co-treated with Glycodeoxycholic Acid co-treated with Glycocholic Acid] results in increased expression of PIK3C2A mRNA (PMID 33819548)
- [Cyclosporine co-treated with Glycochenodeoxycholic Acid co-treated with Deoxycholic Acid co-treated with Chenodeoxycholic Acid co-treated with Glycodeoxycholic Acid co-treated with Glycocholic Acid] results in decreased expression of PIK3C2B mRNA (PMID 32152650)
- [nefazodone co-treated with Glycochenodeoxycholic Acid co-treated with Deoxycholic Acid co-treated with Chenodeoxycholic Acid co-treated with Glycodeoxycholic Acid co-treated with Glycocholic Acid] results in decreased expression of PIK3C2B mRNA (PMID 32152650)
- [Atazanavir Sulfate co-treated with Glycochenodeoxycholic Acid co-treated with Deoxycholic Acid co-treated with Chenodeoxycholic Acid co-treated with Glycodeoxycholic Acid co-treated with Glycocholic Acid] results in decreased expression of PIK3C2G mRNA (PMID 32152650)
- [Cyclosporine co-treated with Glycochenodeoxycholic Acid co-treated with Deoxycholic Acid co-treated with Chenodeoxycholic Acid co-treated with Glycodeoxycholic Acid co-treated with Glycocholic Acid] results in decreased expression of PIK3C2G mRNA (PMID 32152650)
- [Glycochenodeoxycholic Acid co-treated with Deoxycholic Acid co-treated with Chenodeoxycholic Acid co-treated with Glycodeoxycholic Acid co-treated with Glycocholic Acid co-treated with Acetaminophen] results in decreased expression of PIK3C2G mRNA (PMID 33819548)
- [Glycochenodeoxycholic Acid co-treated with Deoxycholic Acid co-treated with Chenodeoxycholic Acid co-treated with Glycodeoxycholic Acid co-treated with Glycocholic Acid co-treated with Tartrazine] results in decreased expression of PIK3C2G mRNA (PMID 33819548)
- [Glycochenodeoxycholic Acid co-treated with Deoxycholic Acid co-treated with Chenodeoxycholic Acid co-treated with Glycodeoxycholic Acid co-treated with Glycocholic Acid co-treated with Triclosan] results in decreased expression of PIK3C2G mRNA (PMID 33819548)
- [Glycochenodeoxycholic Acid co-treated with Deoxycholic Acid co-treated with Chenodeoxycholic Acid co-treated with Glycodeoxycholic Acid co-treated with Glycocholic Acid] results in decreased expression of PIK3C2G mRNA (PMID 33819548)
- [nefazodone co-treated with Glycochenodeoxycholic Acid co-treated with Deoxycholic Acid co-treated with Chenodeoxycholic Acid co-treated with Glycodeoxycholic Acid co-treated with Glycocholic Acid] results in decreased expression of PIK3C2G mRNA (PMID 32152650)
- [Cyclosporine co-treated with Glycochenodeoxycholic Acid co-treated with Deoxycholic Acid co-treated with Chenodeoxycholic Acid co-treated with Glycodeoxycholic Acid co-treated with Glycocholic Acid] results in decreased expression of PIK3C3 mRNA (PMID 32152650)
- [nefazodone co-treated with Glycochenodeoxycholic Acid co-treated with Deoxycholic Acid co-treated with Chenodeoxycholic Acid co-treated with Glycodeoxycholic Acid co-treated with Glycocholic Acid] results in decreased expression of PIK3C3 mRNA (PMID 32152650)
- [Atazanavir Sulfate co-treated with Glycochenodeoxycholic Acid co-treated with Deoxycholic Acid co-treated with Chenodeoxycholic Acid co-treated with Glycodeoxycholic Acid co-treated with Glycocholic Acid] results in decreased expression of PIK3R1 mRNA (PMID 32152650)
- [Cyclosporine co-treated with Glycochenodeoxycholic Acid co-treated with Deoxycholic Acid co-treated with Chenodeoxycholic Acid co-treated with Glycodeoxycholic Acid co-treated with Glycocholic Acid] results in decreased expression of PIK3R1 mRNA (PMID 32152650)
- [nefazodone co-treated with Glycochenodeoxycholic Acid co-treated with Deoxycholic Acid co-treated with Chenodeoxycholic Acid co-treated with Glycodeoxycholic Acid co-treated with Glycocholic Acid] results in decreased expression of PIK3R1 mRNA (PMID 32152650)
- [Glycochenodeoxycholic Acid co-treated with Deoxycholic Acid co-treated with Chenodeoxycholic Acid co-treated with Glycodeoxycholic Acid co-treated with Glycocholic Acid co-treated with Acetaminophen] results in increased expression of PIK3R3 mRNA (PMID 33819548)
- [Glycochenodeoxycholic Acid co-treated with Deoxycholic Acid co-treated with Chenodeoxycholic Acid co-treated with Glycodeoxycholic Acid co-treated with Glycocholic Acid co-treated with Tartrazine] results in increased expression of PIK3R3 mRNA (PMID 33819548)
- [Glycochenodeoxycholic Acid co-treated with Deoxycholic Acid co-treated with Chenodeoxycholic Acid co-treated with Glycodeoxycholic Acid co-treated with Glycocholic Acid co-treated with Triclosan] results in increased expression of PIK3R3 mRNA (PMID 33819548)
- [Triclosan co-treated with Glycochenodeoxycholic Acid co-treated with Deoxycholic Acid co-treated with Chenodeoxycholic Acid co-treated with Glycodeoxycholic Acid co-treated with Glycocholic Acid] results in decreased expression of PIPOX mRNA (PMID 34589561)
- [Glycochenodeoxycholic Acid co-treated with Deoxycholic Acid co-treated with Chenodeoxycholic Acid co-treated with Glycodeoxycholic Acid co-treated with Glycocholic Acid] results in decreased expression of PKLR mRNA (PMID 34589561)
- [Triclosan co-treated with Glycochenodeoxycholic Acid co-treated with Deoxycholic Acid co-treated with Chenodeoxycholic Acid co-treated with Glycodeoxycholic Acid co-treated with Glycocholic Acid] results in decreased expression of PKLR mRNA (PMID 34589561)
